Scar-mediated inhibition and CSPG receptors in the CNS
Scar-mediated inhibition and CSPG receptors in the CNS. Kartavya Sharma, et al. Exp Neurol. ;237(2):370-378. PMC5454774, F1

The myelin-associated inhibitors, such as Nogo, and scar-rich CSPGs activate intracellular RhoA to collapse axon growth cones. Cyclic AMP surmounts the suppression of these inhibitory signals and promotes axon growth. Intracellular PTEN phosphatase blocks axon growth by inactivation of mTOR pathway. Cytokine signaling, such as STAT3, may promote neuronal growth by alternating the expression of some regeneration-associated genes. RhoA might also modulate PTEN activity and suppress neuronal growth via inactivation of mTOR signaling. (Adaptation from a book chapter by Toby Ferguson, Michael Selzer and Zhigang He).

Possible Homo sapiens genes, matched automatically to the figure's text: PTEN, MTOR, RHOA, STAT3
